Urea
Anguilla anguilla, Comparative Toxicogenomics Database, MeSH D014508

Interactions in context:
- AQP10 protein results in increased transport of Urea (PMID 19684221)
- AQP3 protein results in increased transport of Urea (PMID 19684221)
